EC 1.17.4.2: ribonucleoside-triphosphate reductase (thioredoxin)

Reaction catalysed:
- a 2'-deoxyribonucleoside 5'-triphosphate + [thioredoxin]-disulfide + H2O = a ribonucleoside 5'-triphosphate + [thioredoxin]-dithiol
Other names: ribonucleotide reductase
Comments:
- The enzyme, characterized from the bacterium Lactobacillus leichmannii, is similar to class II ribonucleoside-diphosphate reductase (cf. EC 1.17.4.1); however, it is specific for the triphosphate versions of its substrates.
- The enzyme contains an adenosylcobalamin cofactor that is involved in generation of a transient thiyl (sulfanyl) radical on a cysteine residue.
- This radical attacks the substrate, forming a ribonucleotide 3'-radical, followed by water loss to form a ketyl (alpha-oxoacyl) radical.
- The ketyl radical is reduced to 3'-keto-deoxynucleotide concomitant with formation of a disulfide anion radical between two cysteine residues.
- A proton-coupled electron-transfer from the disulfide radical to the substrate generates a 3'-deoxynucleotide radical, and the the final product is formed when the hydrogen atom that was initially removed from the 3'-position of the nucleotide by the thiyl radical is returned to the same position.
- The disulfide bridge is reduced by the action of thioredoxin. cf. EC 1.1.98.6.
Class: Oxidoreductases (EC 1.-.-.-) > Acting on CH or CH2 groups (EC 1.17.-.-) > With a disulfide as acceptor (EC 1.17.4.-)
Rhea reactions: a 2'-deoxyribonucleoside 5'-triphosphate + [thioredoxin]-disulfide + H2O = a ribonucleoside 5'-triphosphate + [thioredoxin]-dithiol (RHEA:12701)
Cofactors recorded on its proteins: adenosylcob(III)alamin (14)

Swiss-Prot proteins (14 in 14 organisms):
- Dictyostelium discoideum (Social amoeba): rtpR (Q54CW7)
- Euglena gracilis: rnr (Q2PDF6)
- Lacticaseibacillus paracasei (strain ATCC 334 / BCRC 17002 / CCUG 31169 / CIP 107868 / KCTC 3260 / NRRL B-441) (Lactobacillus paracasei): rtpR (Q035U1)
- Lactobacillus acidophilus (strain ATCC 700396 / NCK56 / N2 / NCFM): rtpR (Q5FMX8)
- Lactobacillus delbrueckii subsp. bulgaricus (strain ATCC 11842 / DSM 20081 / BCRC 10696 / JCM 1002 / NBRC 13953 / NCIMB 11778 / NCTC 12712 / WDCM 00102 / Lb 14): rtpR (Q1G7W2)
- Lactobacillus delbrueckii subsp. bulgaricus (strain ATCC BAA-365 / Lb-18): rtpR (Q04CQ7)
- Lactobacillus gasseri (strain ATCC 33323 / DSM 20243 / BCRC 14619 / CIP 102991 / JCM 1131 / KCTC 3163 / NCIMB 11718 / NCTC 13722 / AM63): rtpR (Q041L3)
- Lactobacillus helveticus (strain DPC 4571): rtpR (A8YW74)
- Lactobacillus leichmannii: rtpR (Q59490)
- Levilactobacillus brevis (strain ATCC 367 / BCRC 12310 / CIP 105137 / JCM 1170 / LMG 11437 / NCIMB 947 / NCTC 947) (Lactobacillus brevis): rtpR (Q03PB4)
- Mycobacterium phage Bxz2 (Mycobacteriophage Bxz2): 50 (Q857H2)
- Mycobacterium phage D29 (Mycobacteriophage D29): 50 (O64240)
- Mycobacterium phage L5 (Mycobacteriophage L5): 50 (Q05262)
- Nitratiruptor sp. (strain SB155-2): rtpR (A6Q367)
